A compound

Properties:
  Formula: C9H13NO7
  Exact mass: 247.0692
  Mol weight: 247.20

Reactions:
  this compound + H2O <=> L-Glutamate + Succinate (R00411, EC 3.5.1.96)
  N-Succinyl-L-glutamate 5-semialdehyde + NAD+ + H2O <=> this compound + NADH + H+ (R05049, EC 1.2.1.71)

Pathways:
  Arginine and proline metabolism (map00330)
  Metabolic pathways (map01100)

Modules:
  Arginine succinyltransferase pathway, arginine => glutamate (M00879)

This compound is N-Succinyl-L-glutamate.
KEGG compound C05931
Also called: (2S)-2-(3-Carboxypropanoylamino)pentanedioic acid

Cross-references:
  PubChem: 8219
  ChEBI: 48957
  NIKKAJI: J347.295G
